Candidate Homo sapiens genes, from OCR of the figure and alias matching: CDKN1A, TCEAL1, NSG1, H3P16, WARS1, CDKL1, CDKL2, CDKL3, CDKL4, CDKL5, CDK3, CDK4, CDK5, CDK6, CDK7, CDK8, CDK9, CDK10, CDK11A, CDK11B, CDK12, CDK13, CDK14, CDK15, CDK16, CDK17, CDK18, CDK19, CDK20, CDK1, CDK2, CDKN2A, CCL2, TGFB1, TGFB2, TGFB3, ASPRV1, FOXO1, FOXO3, FOXO4, FOXO6

Caption: p21 functions as a localisation-dependent molecular switch in response to diverse stresses (DNA damage, oxidative stress, cytokines, anticancer agents). Nuclear p21 (left, teal/green arrows = activation) drives cell-cycle arrest, DNA repair, and senescence. In contrast, cytoplasmic p21 (right, red hammer-head arrows = inhibition) simultaneously blocks multiple regulated cell death pathways—apoptosis, autophagy, ferroptosis, and cuproptosis—through convergent downstream mechanisms, with the shared p21–Nrf2–GSH resilience axis (highlighted in green and labeled “Convergent Mechanism”) representing a novel conceptual resistance mechanism proposed in this perspective. This dual action establishes the “p21 resilience network” that allows cells—particularly therapy-induced senescent cells—to persist and contribute to tumor relapse. Note: Solid lines/arrows (including black activation arrows from stresses to p21 and teal/green arrows for nuclear activation) and red hammer-head arrows represent experimentally established mechanisms supported by cited literature. The unified p21–Nrf2–GSH resilience axis (highlighted in green and labeled “Convergent Mechanism”) and its proposed role in broad-spectrum inhibition of ferroptosis and cuproptosis represent a novel conceptual model introduced in this perspective
Paper: The p21 resilience network: a conceptual framework linking senescence to ferroptosis and cuproptosis resistance. Shantanu Gupta, et al. NPJ Syst Biol Appl. 2026;12(NA). PMC13103065, F2
Pathway figure: P21 resilience network: a double-edged sword in cancer
